EC 3.4.13.9: Xaa-Pro dipeptidase (BRENDA) (part 5 of 7)
Reaction: hydrolysis of Xaa-/-Pro dipeptides; also acts on aminoacyl-hydroxyproline analogs. No action on Pro-Pro
Variants in Lactococcus lactis: H303S/S307G (inactive) [Zhang 2009]; R293S (the mutation results in the disappearance of the allosteric behaviour yielding a Hill constant of 0.98 while the wild type has a constant of 1.58 and suppresses the substrate inhibition that is observed in other mutants and wild type enzyme, the Km value for L-Leu-L-Pro is 2.9fold larger and Vmax is approximately 50% less as compared to the wild type enzyme) [Zhang 2009]; R293S/S307G (mutant shows strongly reduced specific activity towards L-Leu-L-Pro compared to the wild type enzyme) [Zhang 2009]; S307D (mutant shows reduced specific activity towards L-Leu-L-Pro compared to the wild type enzyme) [Zhang 2009]; S307G (mutant shows reduced specific activity towards L-Leu-L-Pro compared to the wild type enzyme) [Zhang 2009]; S307R (mutant shows reduced specific activity towards L-Leu-L-Pro compared to the wild type enzyme) [Zhang 2009]; L193E (site-directed mutagenesis, the mutant is active on Pro-Pro in contrast to the wild-type enzyme, the mutant shows altered substrate specificity and temperature profile compared to the wild-type enzyme) [Hu 2009]; L193E/V302D (site-directed mutagenesis, the mutant shows altered substrate specificity and temperature profile compared to the wild-type enzyme) [Hu 2009]; L193R (site-directed mutagenesis, the mutation in the S1 site eliminates the allosteric behaviour of the enzyme, the mutant is active on Pro-Pro and Gly-Pro in presence of zinc ions in contrast to the wild-type enzyme, the mutant shows altered substrate specificity and temperature profile compared to the wild-type enzyme) [Hu 2009]; L193R/V302D (site-directed mutagenesis, the mutant shows altered substrate specificity and temperature profile compared to the wild-type enzyme) [Hu 2009]; L193T (site-directed mutagenesis, the mutant is active on Pro-Pro and Gly-Pro in contrast to the wild-type enzyme, the mutant shows altered substrate specificity and temperature profile compared to the wild-type enzyme) [Hu 2009]; V302D (site-directed mutagenesis, the mutation in the S1 site eliminates the allosteric behaviour of the enzyme. The mutant is active on Pro-Pro in presence of zinc ions in contrast to the wild-type enzyme, the mutant shows altered substrate specificity and temperature profile compared to the wild-type enzyme) [Hu 2009]; V302K (site-directed mutagenesis, the mutant shows altered substrate specificity and temperature profile compared to the wild-type enzyme) [Hu 2009]; V302T (site-directed mutagenesis, the mutant shows altered substrate specificity and temperature profile compared to the wild-type enzyme) [Hu 2009]
Subunits in Lactococcus lactis: dimer (2 * 40000, recombinant enzyme, SDS-PAGE, 2 * 40164, mass spectrometry) [Yang 2008]; molecular modeling, overview [Yang 2008]; monomer [Theriot 2009]
Molecular weight in Lactococcus lactis: 40000 Da (2 * 40000, recombinant enzyme, SDS-PAGE, 2 * 40164, mass spectrometry) [Yang 2008]; 40164 Da (2 * 40000, recombinant enzyme, SDS-PAGE, 2 * 40164, mass spectrometry) [Yang 2008]; 80000 Da (about, recombinant enzyme, gel filtration) [Yang 2008]
pH optimum in Lactococcus lactis: 7 (recombinant enzyme) [Yang 2008]; 6.5 (wild-type enzyme) [Hu 2009]
pH range in Lactococcus lactis: 6-8 (pH profile, overview) [Yang 2008]; 4-8.5 (activity profiles of wild-type and mutant enzymes, overview) [Hu 2009]
Temperature optimum in Lactococcus lactis: 50 °C (assay at) [Yang 2008]; 50 °C (temperature optimum of the wild-type enzyme) [Hu 2009]; 60 °C (temperature optimum of the mutant enzymes L193R, V302D, and L193T) [Hu 2009]; 70 °C (temperature optimum of the mutant enzymes L193E/V302D and L193R/V302D, the wild-type enzyme is inactive) [Hu 2009]
Temperature range in Lactococcus lactis: 35-60 °C (67% of maximal activity at 60°C, no activity at 70°C) [Yang 2008]
Thermal stability in Lactococcus lactis: 30-55 °C (30 min, purified recombinant enzyme, over 50% remaining activity) [Yang 2008]; 60 °C (30 min, purified recombinant enzyme, 22% remaining activity) [Yang 2008]; 67 °C (denaturation temperature) [Yang 2008]; 70 °C (30 min, purified recombinant enzyme, inactivation) [Yang 2008]
Cloning in Lactococcus lactis: expression of the enzyme from strain NRRL B-1821 in Escherichia coli, method optimization [Yang 2008]; expressed in Escherichia coli Top10F' cells [Zhang 2009]
Purification in Lactococcus lactis: recombinant strain NRRL B-1821 enzyme 11.8fold from Escherichia coli by ammonium sulfate fractionation and anion exchange chromatography, method optimization [Yang 2008]; DEAE Sephacel column chromatography [Zhang 2009]
Application in Lactococcus lactis: food industry (prolidases are employed in the cheese-ripening process to improve cheese taste and texture) [Theriot 2009]
Names used in Lactococcus lactis: prolidase [Yang 2008, Zhang 2009, Theriot 2009]

Protein in Pyrococcus horikoshii: pepQ (O58885), PH1902 (O59565), pepQ (P81535) (pepQ (O58885): PH1149 or PepQ; isozyme PH1149; PH1902 (O59565): PH1902; isozyme PH1902; pepQ (P81535): PH0974 or PepQ; gene pepQ, isozyme PH0974 or PepQ) [Theriot 2010a]; PH0974 (O58691) [Theriot 2011]
Substrates and products in Pyrococcus horikoshii: Ala-Pro + H2O -> Ala + Pro [Theriot 2010a, Theriot 2011]; Arg-Pro + H2O -> Arg + Pro [Theriot 2010a]; Gly-Pro + H2O -> Gly + Pro [Theriot 2010a, Theriot 2011]; Leu-Pro + H2O -> Leu + Pro (high activity) [Theriot 2010a]; Met-Pro + H2O -> Met + Pro (best substrate) [Theriot 2010a]; substrate specificity, overview [Theriot 2010a]; Phe-Pro + H2O -> Phe + Pro [Theriot 2010a, Theriot 2011]; Pro-Ala + H2O -> Pro + Ala (very low activity) [Theriot 2010a]; Leu-Pro + H2O -> Leu + Pro [Theriot 2011]; Met-Pro + H2O -> Met + Pro [Theriot 2011]; Val-Pro + H2O -> Val + Pro [Theriot 2011]
Metals and ions in Pyrococcus horikoshii: Co2+ (dependent on) [Theriot 2010a]; Cu2+ (activates) [Theriot 2010a]; Fe2+ (activates) [Theriot 2010a]; Mn2+ (activates) [Theriot 2010a]; Ni2+ (activates) [Theriot 2010a]; Zn2+ (activates) [Theriot 2010a]
KM in Pyrococcus horikoshii: 1.9 mM for Met-Pro (pH 7.0, 100°C) [Theriot 2010a]; 3.4 mM for Met-Pro (pH 7.0, 100°C) [Theriot 2010a]; 0.81 mM for Leu-Pro (pH 7.0, 70°C, mutant enzyme A195T/G306S) [Theriot 2011]; 0.92 mM for Leu-Pro (pH 7.0, 70°C, wild-type enzyme) [Theriot 2011]; 0.98 mM for Leu-Pro (pH 7.0, 70°C, mutant enzyme E127G/E252D) [Theriot 2011]; 1.6 mM for Leu-Pro (pH 7.0, 70°C, mutant enzyme E36V) [Theriot 2011]; 2.92 mM for Leu-Pro (pH 7.0, 70°C, mutant enzyme Y301C/K342N) [Theriot 2011]
kcat in Pyrococcus horikoshii: 2617 s-1 for Met-Pro (pH 7.0, 100°C) [Theriot 2010a]; 3812 s-1 for Met-Pro (pH 7.0, 100°C) [Theriot 2010a]; 1079 s-1 for Leu-Pro (pH 7.0, 70°C, wild-type enzyme) [Theriot 2011]; 1492 s-1 for Leu-Pro (pH 7.0, 70°C, mutant enzyme E127G/E252D) [Theriot 2011]; 1660 s-1 for Leu-Pro (pH 7.0, 70°C, mutant enzyme A195T/G306S) [Theriot 2011]; 2129 s-1 for Leu-Pro (pH 7.0, 70°C, mutant enzyme E36V) [Theriot 2011]; 2861 s-1 for Leu-Pro (pH 7.0, 70°C, mutant enzyme Y301C/K342N) [Theriot 2011]
kcat/KM in Pyrococcus horikoshii: 768 mM-1 s-1 for Met-Pro (pH 7.0, 100°C) [Theriot 2010a]; 2006 mM-1 s-1 for Met-Pro (pH 7.0, 100°C) [Theriot 2010a]; 980 mM-1 s-1 for Leu-Pro (pH 7.0, 70°C, mutant enzyme Y301C/K342N) [Theriot 2011]; 1172 mM-1 s-1 for Leu-Pro (pH 7.0, 70°C, wild-type enzyme) [Theriot 2011]; 1331 mM-1 s-1 for Leu-Pro (pH 7.0, 70°C, mutant enzyme E36V) [Theriot 2011]; 1522 mM-1 s-1 for Leu-Pro (pH 7.0, 70°C, mutant enzyme E127G/E252D) [Theriot 2011]; 2049 mM-1 s-1 for Leu-Pro (pH 7.0, 70°C, mutant enzyme A195T/G306S) [Theriot 2011]
Specific activity in Pyrococcus horikoshii: substrate and metal specificities, recombinant enzyme, overview [Theriot 2010a]; 1938 µmol/min/mg (purified recombinant enzyme, 100°C, substrate Met-Pro) [Theriot 2010a]; 2355 µmol/min/mg (purified recombinant enzyme, 100°C, substrate Met-Pro) [Theriot 2010a]; 809 µmol/min/mg (substratwe: Leu-Pro, pH 7.0, 70°C, wild-type enzyme) [Theriot 2011]; 1119 µmol/min/mg (substrate: Leu-Pro, pH 7.0, 70°C, mutant enzyme E127G/E252D) [Theriot 2011]; 1245 µmol/min/mg (substrate: Leu-Pro, pH 7.0, 70°C, mutant enzyme A195T/G306S) [Theriot 2011]; 1597 µmol/min/mg (substrate: Leu-Pro, pH 7.0, 70°C, mutant enzyme E36V) [Theriot 2011]; 2146 µmol/min/mg (substrate: Leu-Pro, pH 7.0, 70°C, mutant enzyme Y301C/K342N) [Theriot 2011]
Localisation in Pyrococcus horikoshii: cytoplasm [Theriot 2010a]
Variants in Pyrococcus horikoshii: A195T/G306S (mutation causes an increase in Tm-value of 0.1°C. Mutation causes an 1.7fold increase of the catalytic efficiency towards Leu-Pro) [Theriot 2011]; E127G/E252D (mutation causes an decrease in Tm-value of 2.1°C. Mutation causes an 1.3fold increase of the catalytic efficiency towards Leu-Pro) [Theriot 2011]; E36V (mutation causes an increase in Tm-value of 0.6°C. Mutation causes an 1.1fold increase of the catalytic efficiency towards Leu-Pro) [Theriot 2011]; randomly mutated enzymes are prepared Tt obtain a better enzyme for organophosphorus nerve agent decontamination and to investigate the structural factors that may influence protein thermostability and thermoactivity [Theriot 2011]; Y301C/K342N (mutation causes an decrease in Tm-value of 0.5°C. Mutation causes an 1.2fold decrease of the catalytic efficiency towards Leu-Pro) [Theriot 2011]
Subunits in Pyrococcus horikoshii: x * 40000, recombinant enzyme, SDS-PAGE [Theriot 2010a]
Molecular weight in Pyrococcus horikoshii: 40000 Da (x * 40000, recombinant enzyme, SDS-PAGE) [Theriot 2010a]
pH optimum in Pyrococcus horikoshii: 7 (two peaks at pH 5.0 and pH 7.0) [Theriot 2010a]; 7 (assay at) [Theriot 2011]
pH range in Pyrococcus horikoshii: 4-10 (activity profile, overview) [Theriot 2010a]
Temperature optimum in Pyrococcus horikoshii: 80-100 °C (assay at) [Theriot 2010a]; 100 °C (wild-type enzyme and mutant enzymes A195T/G306S, Y301C/K342N, E127G/E252D and E36V) [Theriot 2011]
Thermal stability in Pyrococcus horikoshii: 90 °C (purified recombinant enzyme, t1/2 is 21 h) [Theriot 2010a]; 90 °C (purified recombinant enzyme, t1/2 is 21.5 h) [Theriot 2010a]; 100 °C (purified recombinant enzyme, 8 h, 100% stable) [Theriot 2010a]; 112 °C (Tm-value for mutant enzyme E127G/E252D is 112.2°C) [Theriot 2011]; 114 °C (Tm-value for wild-type enzyme is 114.3°C, Tm-value for mutant enzyme A195T/G306S is 114.4°C, Tm-value for mutant enzyme Y301C/K342N is 113.8°C) [Theriot 2011]; 115 °C (Tm-value for mutant enzyme E36V is 112.2°C) [Theriot 2011]
Cloning in Pyrococcus horikoshii: gene PH0974, DNA and amino acid sequence determination and analysis, expression in Escherichia coli strain BL21 (lambdaDE3) [Theriot 2010a]; gene PH1149, DNA and amino acid sequence determination and analysis, expression in Escherichia coli strain BL21 (lambdaDE3) [Theriot 2010a]; gene PH1902, DNA and amino acid sequence determination and analysis [Theriot 2010a]; expression in Escherichia coli [Theriot 2011]
Purification in Pyrococcus horikoshii: recombinant wild-type enzyme and mutant enzymes A195T/G306S, Y301C/K342N, E127G/E252D and E36V [Theriot 2011]
Names used in Pyrococcus horikoshii: PepQ [Theriot 2010a]; PH0974 [Theriot 2010a]; PH1149 [Theriot 2010a]; Ph1prol [Theriot 2010a, Theriot 2011]; Phprol [Theriot 2010a]; prolidase [Theriot 2010a, Theriot 2011]; prolidase homolog 1 [Theriot 2010a]; prolidase homolog 2 [Theriot 2010a]; Proline dipeptidase [Theriot 2010a]; PH0974 (locus name) [Theriot 2011]

Protein in Sus scrofa: studied in [Radzicka 1990, Lacoste 1989, King 1989, Lin 1985, Sjoestroem 1973, Sjoestroem 1974a, Sjoestroem 1974b, Davis 1957, Kumaravel 1995, Mock 1995, Mock 1990, Mittal 2007, Colonna 2008b, Miltyk 2008, Bielawski 2008]
Natural substrates and products in Sus scrofa: Gly-Pro -> ? [Mock 1990]; prophalan-L + H2O; comment, then products: the L-proline prodrug of melphalan (not stated) [Mittal 2007]; prolidase plays an important role in collagen biosynthesis [Miltyk 2008]
Substrates and products in Sus scrofa: L-Phe-Pro + H2O -> L-Phe + Pro (specific for active bond in trans configuration) [Lin 1985]; guinea pig brain: general dipeptidase and prolinase activity [Sjoestroem 1973]; enzyme also acts on hydroxyproline dipeptides and amides [Sjoestroem 1973]; L-Ala-L-Pro + H2O -> L-Ala + L-Pro [Sjoestroem 1974b]; Gly-Pro + H2O -> Gly + Pro [Davis 1957, Mock 1990]; Gly-Pro + H2O => Gly + Pro [Kumaravel 1995, Mock 1995]; no or poor activity with prophalan-D and melphalan; products: (not stated) [Mittal 2007]; prophalan-L + H2O -> (not stated) [Mittal 2007]; prophalan-L + H2O the L-proline prodrug of melphalan; products: (not stated) [Mittal 2007]; Gly-L-Pro + H2O -> Gly + L-Pro [Colonna 2008b, Miltyk 2008, Bielawski 2008]; glycyl-L-hydroxyproline + H2O -> Gly + L-hydroxyproline [Bielawski 2008]
Metals and ions in Sus scrofa: Mn2+ (requirement) [Davis 1957, Kumaravel 1995]; Mn2+ required [Mittal 2007]; Mn2+ (dependent on) [Miltyk 2008]; Mn2+ (activation of prolidase requires preincubation with 2 mM Mn2+) [Bielawski 2008]
Inhibitors (-) in Sus scrofa: 1,2-Cylcopentanedicarboxylic acid [Radzicka 1990]; D,L-4-Amino-4-phosphonobutyrate [Lacoste 1989]; Phosphonates [Lacoste 1989]; Phosphonocarboxylates [Lacoste 1989]; N-Benzyloxycarbonyl-L-proline [King 1989]; 1,10-phenanthroline [Sjoestroem 1974b]; 2-mercaptoethanol [Sjoestroem 1974b]; L-proline (competitive) [Sjoestroem 1974b, Mock 1990]; p-hydroxymercuribenzoate [Sjoestroem 1974b]; Ag+ [Davis 1957]; Cd2+ [Davis 1957]; Co2+ [Davis 1957]; Cu2+ [Davis 1957]; Hg2+ [Davis 1957]; iodoacetamide [Davis 1957]; iodoacetate [Davis 1957]; Ni2+ [Davis 1957]; p-chloromercuribenzoate [Davis 1957]; Zn2+ (slightly) [Davis 1957]; Gly-PSI[CO-CH]-Pro [Kumaravel 1995]; phosphoenolpyruvate [Mock 1995]; mechanism of inhibition [Mock 1990]; N-acetylproline [Mock 1990]; trans-1,2-cyclopentanedicarboxylate [Mock 1990]; N-Benzyloxycarbonyl-L-proline competitive [Mittal 2007]; Ni2+ (Ni2+ (0.05 and 0.15mM) is a competitive inhibitor of prolidase with respect to Mn2+) [Miltyk 2008]; carmustine [Bielawski 2008]; N-[N'-(2-bromoethyl)-N'-nitrosocarbamoyl]-L-proline [Bielawski 2008]; Z-Pro (roughly 80% inhibition at 2.53 mM) [Bielawski 2008]
IC50 in Sus scrofa: 0.038 mM for carmustine (in 0.05 M Tris-HCl, pH 7.8, 2 mM MnCl2, at 37°C) [Bielawski 2008]; 0.082 mM for N-[N'-(2-bromoethyl)-N'-nitrosocarbamoyl]-L-proline (in 0.05 M Tris-HCl, pH 7.8, 2 mM MnCl2, at 37°C) [Bielawski 2008]
KM in Sus scrofa: 0.14 mM for Gly-Pro [Sjoestroem 1974b]; 0.61 mM for L-Ala-L-Pro [Sjoestroem 1974b]
Specific activity in Sus scrofa: 223 µmol/min/mg [Sjoestroem 1973]
Localisation in Sus scrofa: cytosol [Colonna 2008b, Miltyk 2008, Bielawski 2008]
Source tissue in Sus scrofa: kidney [Lacoste 1989, Davis 1957, Kumaravel 1995, Mock 1995, Mock 1990, Mittal 2007, Colonna 2008b, Miltyk 2008, Bielawski 2008]; small intestine [Sjoestroem 1973, Sjoestroem 1974a, Sjoestroem 1974b]
Post-translational modification in Sus scrofa: side-chain modification (glycoprotein, 0.5% carbohydrate) [Sjoestroem 1974a]
Subunits in Sus scrofa: dimer (2 * 53000-58000, SDS-PAGE) [Sjoestroem 1974a]
Molecular weight in Sus scrofa: 108000-116000 Da (gel filtration) [Sjoestroem 1974a]; 56000 Da (native enzyme, SDS-PAGE) [Colonna 2008b]; 56000 Da (SDS-PAGE) [Bielawski 2008]
pH optimum in Sus scrofa: 6.8 (substrate Ala-Pro) [Sjoestroem 1974b]; 7.4 (substrate Gly-Pro) [Sjoestroem 1974b]; 8 [Davis 1957]
Temperature optimum in Sus scrofa: 40 assay at [Mittal 2007]
Stability in Sus scrofa: glutathione, stabilization [Davis 1957]; PEGylated prolidase is more stable than the native enzyme, PEGylated prolidase keeps about 41% of its initial activity up to 48 h while the native enzyme becomes completely inactive [Colonna 2008b]
Cloning in Sus scrofa: expressed in CHO-C9 cells [Miltyk 2008]
Names used in Sus scrofa: prolidase [Mittal 2007, Colonna 2008b, Miltyk 2008, Bielawski 2008]
Specific activity (µmol/min/mg) in Sus scrofa: 0.00000059 substrate prophalan-L [Mittal 2007]
pH Optimum in Sus scrofa: 7.8 8 assay at [Mittal 2007]

Protein in Xanthomonas campestris pv. campestris: pepQ (Q8P839) [Kumar 2014b, Are 2017a]
Substrates and products in Xanthomonas campestris pv. campestris: Xaa-Pro dipeptidase (XPD) specifically cleaves a trans Xaa-Pro peptide bond in dipeptides with a prolyl residue at the carboxy-terminus [Kumar 2014b]; Arg-Pro + H2O -> Arg + Pro [Are 2017a]; Gly-Pro + H2O -> Gly + Pro [Are 2017a]; His-Pro + H2O -> His + Pro [Are 2017a]; Leu-Pro + H2O -> Leu + Pro [Are 2017a]; Lys-Pro + H2O -> Lys + Pro [Are 2017a]; Met-Pro + H2O -> Met + Pro [Are 2017a]; enzyme exhibits allosteric behavior and substrate inhibition toward dipeptides Leu-Pro, Pro-Pro, His-Pro, Lys-Pro and Tyr-Pro. The order of preference for the N-terminal residue of the Xaa-Pro dipeptides is similar in presence of Mn2+ ions (in decreasing order: Phe, Ser, Met, Leu, Ala, Pro, His, Arg, Ile, Gly, Val, Asp) and Zn2+ ions (0.005 mM) (Met, Phe, SerN, Leu, Ala, Pro, Arg, Lys, Ile=Gly, Val, Asp). The activity towards all the substrates is 4-5 times higher in presence of Mn2+ than Zn2+ ions [Are 2017a]; Phe-Pro + H2O -> Phe + Pro [Are 2017a]; Pro-Pro + H2O -> Pro + Pro [Are 2017a]; Ser-Pro + H2O -> Ser + Pro [Are 2017a]; Tyr-Pro + H2O -> Tyr + Pro [Are 2017a]; Val-Pro + H2O -> Val + Pro [Are 2017a]
Metals and ions in Xanthomonas campestris pv. campestris: Mn2+ (maximum activity in presence of Mn2+ ions, addition of 1 mM to the assay) [Are 2017a]
Inhibitors (-) in Xanthomonas campestris pv. campestris: His-Pro (substrate inhibition) [Are 2017a]; Leu-Pro (substrate inhibition) [Are 2017a]; Lys-Pro (substrate inhibition) [Are 2017a]; Pro-Pro (substrate inhibition) [Are 2017a]; Tyr-Pro (substrate inhibition) [Are 2017a]; Zn2+ (inhibitory above 0.01 mM) [Are 2017a]
KM in Xanthomonas campestris pv. campestris: 0.4 mM for Pro-Pro (pH 7.5, 55°C) [Are 2017a]; 0.9 mM for His-Pro (pH 7.5, 55°C) [Are 2017a]; 1.2 mM for Leu-Pro (pH 7.5, 55°C) [Are 2017a]; 1.9 mM for Val-Pro (pH 7.5, 55°C) [Are 2017a]; 2.1 mM for Lys-Pro (pH 7.5, 55°C) [Are 2017a]; 3.1 mM for Met-Pro (pH 7.5, 55°C) [Are 2017a]; 3.3 mM for Phe-Pro (pH 7.5, 55°C) [Are 2017a]; 3.4 mM for Gly-Pro (pH 7.5, 55°C) [Are 2017a]; 5.9 mM for Arg-Pro (pH 7.5, 55°C) [Are 2017a]; 7 mM for Tyr-Pro (pH 7.5, 55°C) [Are 2017a]
kcat in Xanthomonas campestris pv. campestris: 3000 s-1 for Val-Pro (pH 7.5, 55°C) [Are 2017a]; 3000 s-1 for His-Pro (pH 7.5, 55°C) [Are 2017a]; 4500 s-1 for Pro-Pro (pH 7.5, 55°C) [Are 2017a]; 5000 s-1 for Leu-Pro (pH 7.5, 55°C) [Are 2017a]; 5700 s-1 for Lys-Pro (pH 7.5, 55°C) [Are 2017a]; 6100 s-1 for Gly-Pro (pH 7.5, 55°C) [Are 2017a]; 9100 s-1 for Met-Pro (pH 7.5, 55°C) [Are 2017a]; 12500 s-1 for Tyr-Pro (pH 7.5, 55°C) [Are 2017a]; 16900 s-1 for Phe-Pro (pH 7.5, 55°C) [Are 2017a]; 19800 s-1 for Arg-Pro (pH 7.5, 55°C) [Are 2017a]
kcat/KM in Xanthomonas campestris pv. campestris: 1600 mM-1 s-1 for Val-Pro (pH 7.5, 55°C) [Are 2017a]; 1800 mM-1 s-1 for Gly-Pro (pH 7.5, 55°C) [Are 2017a]; 1800 mM-1 s-1 for Tyr-Pro (pH 7.5, 55°C) [Are 2017a]; 2700 mM-1 s-1 for Lys-Pro (pH 7.5, 55°C) [Are 2017a]; 2900 mM-1 s-1 for Met-Pro (pH 7.5, 55°C) [Are 2017a]; 3300 mM-1 s-1 for Arg-Pro (pH 7.5, 55°C) [Are 2017a]; 3300 mM-1 s-1 for His-Pro (pH 7.5, 55°C) [Are 2017a]; 4200 mM-1 s-1 for Leu-Pro (pH 7.5, 55°C) [Are 2017a]; 5100 mM-1 s-1 for Phe-Pro (pH 7.5, 55°C) [Are 2017a]; 11200 mM-1 s-1 for Pro-Pro (pH 7.5, 55°C) [Are 2017a]
Function in Xanthomonas campestris pv. campestris: evolution (XPD belongs to the M24B family of metalloenzymes. Xanthomonas spp. possess two different isoforms of XPD (48 and 43 kDa) which share about 24% sequence identity. The XPD of 43 kDa in size (XPD43) from Xanthomonas spp. is unusual as it lacks the strictly conserved tyrosine residue (equivalent to Tyr387 in Escherichia coli aminopeptidase P). XPD is ubiquitous in nature and has been isolated from mammals, bacteria, and archaea) [Kumar 2014b]; physiological function (isozyme XPD43 is suggested to be important in the proton-shuttle transfer required for catalysis in the M24B (MEROPS) family) [Kumar 2014b]
Subunits in Xanthomonas campestris pv. campestris: dimer (2 * 42800, about, sequence calculation) [Kumar 2014b]
Molecular weight in Xanthomonas campestris pv. campestris: 70000 Da (recombinant enzyme, gel filtration) [Kumar 2014b]
Temperature range in Xanthomonas campestris pv. campestris: 50 °C (35% loss of activity at 50°C in absence of Mn2+) [Are 2017a]; 65 °C (100% activity up to 65°C in presence of Mn2+) [Are 2017a]
Crystal structure in Xanthomonas campestris pv. campestris: purified recombinant detagged isozyme XPD43 by microbatch-under-oil technique, mixing of 0.002 ml of 12 mg/ml protein in 20 mM Tris-HCl pH 8.0, 200 mM NaCl, with 0.002 ml of crystallization solution containing 40 mM KH2PO4, 15% glycerol, and 12% PEG 8000, 45 days, 21°C, X-ray diffraction structure determination and analysis by 1.83 A resolution [Kumar 2014b]; structures from crystals with no additional metal added, Mn2+ soaked crystals and Zn2+ soaked crystals solved to 1.83 A, 1.85 A, and 1.95 A resolution, respectively [Are 2017a]
Cloning in Xanthomonas campestris pv. campestris: gene pepQ, recombinant expression of His-tagged enzyme [Kumar 2014b]
Purification in Xanthomonas campestris pv. campestris: recombinant His-tagged enzyme by nickel affinity chromatography, dialysis, tag cleavage by TEV protease, again affinity chromatography, ultrafiltration, and gel filtration [Kumar 2014b]
Names used in Xanthomonas campestris pv. campestris: PepQ [Kumar 2014b, Are 2017a]; peptidase-Q [Kumar 2014b]; prolidase [Kumar 2014b, Are 2017a]; XPD [Kumar 2014b, Are 2017a]; XPD43 [Kumar 2014b]

Protein in Rattus norvegicus: male Wistar rats, isozymes PD I and PD II [Liu 2007]; Wistar albino rats [Bitiren 2010]; isoenzymes PD I and PD II [Chi 2009]
Natural substrates and products in Rattus norvegicus: lack of prolidase I leads to prolidase deficiency, a disease characterized by intractable skin lesions, recurrent respiratory infections, and mental retardation, physiologic roles of prolidase isoenzymes, PD I functions by way of an intestinal peptide carrier, which may be regulated by the uptake of various iminodipeptides, intestinal PD II also participates in absorption of proline and other amino acids early in life, overview [Liu 2007]
Substrates and products in Rattus norvegicus: Ala-Pro + H2O -> Ala + Pro (preferred substrate of isozyme PD I) [Liu 2007]; Gly-Pro + H2O -> Gly + Pro [Liu 2007]; Met-Pro + H2O -> Met + Pro (preferred substrate of isozyme PD II) [Liu 2007]; substrate specificity of isozymes, overview [Liu 2007]; Ser-Pro + H2O -> Ser + Pro (preferred substrate of isozyme PD I) [Liu 2007]; Val-Pro + H2O -> Val + Pro [Liu 2007, Chi 2009]; Ala-Pro + H2O -> Ala + Pro (best substrate of isozyme PD I) [Chi 2009]; Gly-Pro + H2O -> Gly + Pro (very low activity with isozyme PD II) [Chi 2009]; Met-Pro + H2O -> Met + Pro (best substrate of isozyme PD II) [Chi 2009]; Phe-Pro + H2O -> Phe + Pro [Chi 2009]; Pro-Pro + H2O -> Pro + Pro (substrate of isozyme PD II, negligible activity with isozyme PD I) [Chi 2009]; Ser-Pro + H2O -> Ser + Pro (best substrate of isozyme PD I) [Chi 2009]
Metals and ions in Rattus norvegicus: Mn2+ (required) [Liu 2007]; Mn2+ (activates) [Chi 2009]
Inhibitors (-) in Rattus norvegicus: captopril (inhibits isozyme PD I dose-dependently, but shows no inhibition of isozyme PD II at 0.1 mM) [Liu 2007]; N-Benzyloxycarbonyl-L-proline (inhibits isozyme PD I dose-dependently, but shows no inhibition of isozyme PD II at up to 1 mM) [Liu 2007]; Ni2+ [Liu 2007]; NiCl2 (inhibits isozye PD II much more effectively than isozyme PD I) [Liu 2007]; acetic acid (inhibits the enzyme in colonic tissue, but not in plasma) [Bitiren 2010]; N-Benzyloxycarbonyl-L-proline (inhibits PD I, but not PD II) [Chi 2009]
IC50 in Rattus norvegicus: 0.005 mM for N-Benzyloxycarbonyl-L-proline (isozyme PD I, pH 7.8, 37°C) [Liu 2007]; 0.05 mM for captopril (isozyme PD I, pH 7.8, 37°C) [Liu 2007]; 0.05 mM for Ni2+ (isozyme PD II, pH 7.8, 37°C) [Liu 2007]
Specific activity in Rattus norvegicus: overall tissue-specific prolidase activity in brain regions with different substrates [Chi 2009]
Function in Rattus norvegicus: malfunction (increased PSR activity in case of colitis) [Bitiren 2010]
Localisation in Rattus norvegicus: cytosol (PD I is completely cytosolic, while PD II also occurs in the particulate fraction) [Chi 2009]; PD II is cytosolic and also occurs in the particulate fraction [Chi 2009]
Source tissue in Rattus norvegicus: brain [Liu 2007]; heart [Liu 2007]; kidney (isozymes PD I and PD II, high expression level of isozyme PD I, which is predominantly concentrated in renal cortex, where its activity is 2fold higher than in renal medulla) [Liu 2007]; liver [Liu 2007]; lung [Liu 2007]; organ distribution and developmental changes of isozymes PD I and PD II, overview [Liu 2007]; pancreas [Liu 2007]; small intestine (high expression level of isozyme PD I) [Liu 2007]; spleen [Liu 2007]; stomach [Liu 2007]; blood plasma [Bitiren 2010]; colon (increased PSR activity in case of colitis) [Bitiren 2010]; brain (isoenzymes PD I and PD II. PD II activity is highest in the hippocampus, followed by the cerebellum, cerebral cortex, caudatum, and the midbrain. Age-related alterations in PD I and PD II) [Chi 2009]; brain cortex [Chi 2009]; caudatum [Chi 2009]; cerebellum [Chi 2009]; hippocampus [Chi 2009]; hypothalamus [Chi 2009]; midbrain [Chi 2009]
pH optimum in Rattus norvegicus: 7.8 (assay at) [Liu 2007]; 7.4 (assay at) [Chi 2009]
Temperature optimum in Rattus norvegicus: 37 °C (assay at) [Liu 2007, Chi 2009]
Purification in Rattus norvegicus: native isozymes partially from kidney by anion exchange chromatography [Liu 2007]; separation of native isozymes PD I and PD II from brain homogenate by gel filtration [Chi 2009]
Names used in Rattus norvegicus: prolidase I [Liu 2007]; prolidase II [Liu 2007]; prolidase [Bitiren 2010, Chi 2009]; PRS [Bitiren 2010]

Protein in Lacticaseibacillus casei: subsp. casei IFPL 731 [Fernandez-Espla 1997]; studied in [Theriot 2009]
Substrates and products in Lacticaseibacillus casei: Ala-Ala + H2O -> Ala + Ala [Fernandez-Espla 1997]; Ala-Phe + H2O -> Ala + Phe [Fernandez-Espla 1997]; Ile-Pro + H2O -> Ile + Pro [Fernandez-Espla 1997]; L-Ala-Pro + H2O -> L-Ala + Pro [Fernandez-Espla 1997]; L-Phe-Pro + H2O -> L-Phe + Pro [Fernandez-Espla 1997]; L-Val-Pro + H2O -> L-Val + Pro [Fernandez-Espla 1997]; Leu-Pro + H2O -> Leu + Pro [Fernandez-Espla 1997]; no substrate: Pro-Pro, Gly-Pro [Fernandez-Espla 1997]; the enzyme from Lactococcus casei can also cleave substrates without a prolyl residue [Theriot 2009]
Metals and ions in Lacticaseibacillus casei: Co2+ (stimulation) [Fernandez-Espla 1997]; Mn2+ (stimulation) [Fernandez-Espla 1997]; Co2+ (activates) [Theriot 2009]; Mn2+ (requires divalent cations for activity, most active with manganese) [Theriot 2009]
Inhibitors (-) in Lacticaseibacillus casei: 1,10-phenanthroline [Fernandez-Espla 1997]; 2-mercaptoethanol [Fernandez-Espla 1997]; Cu2+ [Fernandez-Espla 1997]; dithiothreitol [Fernandez-Espla 1997]; EDTA [Fernandez-Espla 1997]; Fe3+ [Fernandez-Espla 1997]; iodoacetate [Fernandez-Espla 1997]; Mg2+ [Fernandez-Espla 1997]; Mn2+ [Fernandez-Espla 1997]; p-hydroxymercuribenzoate [Fernandez-Espla 1997]; Zn2+ [Fernandez-Espla 1997]
KM in Lacticaseibacillus casei: 0.2 mM for Leu-Pro [Fernandez-Espla 1997]; 25 mM for Phe-Pro [Fernandez-Espla 1997]
Subunits in Lacticaseibacillus casei: monomer (1 * 41000, SDS-PAGE) [Fernandez-Espla 1997]; monomer [Theriot 2009]
Molecular weight in Lacticaseibacillus casei: 41000 Da (gel filtration) [Fernandez-Espla 1997]
pH optimum in Lacticaseibacillus casei: 6.5-7.5 [Fernandez-Espla 1997]
Temperature optimum in Lacticaseibacillus casei: 55 °C [Fernandez-Espla 1997]
Application in Lacticaseibacillus casei: food industry (prolidases are employed in the cheese-ripening process to improve cheese taste and texture) [Theriot 2009]
Names used in Lacticaseibacillus casei: prolidase [Theriot 2009]

References:
[Radzicka 1990] Radzicka, A.; Wolfenden, R. Phosphoenolpyruvate as a natural bisubstrate analogue inhibitor of pig kidney prolidase (1990), J. Am. Chem. Soc., 112, 1248-1249.
[Lacoste 1989] Lacoste, A.M.; Neuzil, E. Inhibition of kidney prolidase by phosphonic compounds (1989), Biochem. Soc. Trans., 17, 782-783.
[King 1989] King, G.F.; Crossley, M.J.; Kuchel, P.W. Inhibition and active-site modelling of prolidase (1989), Eur. J. Biochem., 180, 377-384.
[Lin 1985] Lin, L.N.; Brandts, J.F. Isomer-specific proteolysis of model substrates: influence that the location of the proline residue exerts on cis/trans specificity (1985), Biochemistry, 24, 6533-6538.
[Sjoestroem 1973] Sjoestroem, H.; Noren, O.; Josefsson, L. Purification and specificity of pig intestinal prolidase (1973), Biochim. Biophys. Acta, 327, 457-470.
[Sjoestroem 1974a] Sjoestroem, H.; Noren, O. Structural properties of pig intestinal proline dipeptidase (1974), Biochim. Biophys. Acta, 359, 177-185.
[Sjoestroem 1974b] Sjoestroem, H. Enzymatic properties of pig intestinal proline dipeptidase (1974), Acta Chem. Scand. B, 28, 802-808.
[Davis 1957] Davis, N.C.; Smith, E.L. Purification and some properties of prolidase of swine kidney (1957), J. Biol. Chem., 224, 261-275.
[Fernandez-Espla 1997] Fernandez-Espla, M.D.; Martin-Hernandez, M.C.; Fox, P.F. Purification and characterization of a prolidase from Lactobacillus casei subsp. casei IFPL 731 (1997), Appl. Environ. Microbiol., 63, 314-316.
[Kumaravel 1995] Kumaravel, G.; Boettcher, B.R.; Shapiro, M.J.; Petter, R.C. Peptide mimics of glycylproline as inhibitors of prolidase (1995), Bioorg. Med. Chem. Lett., 5, 2825-2828.
[Mock 1995] Mock, W.L.; Liu, Y. Inhibition of prolidase by phosphoenolpyruvate is biphasic. Avoidance of endogenous-metabolite inactivation by cooperativity within an enzyme dimer (1995), Bioorg. Med. Chem. Lett., 5, 627-630.
[Mock 1990] Mock, W.L.; Green, P.C. Mechanism and inhibition of prolidase (1990), J. Biol. Chem., 265, 19606-19610.
[Yang 2008] Yang, S.I.; Tanaka, T. Characterization of recombinant prolidase from Lactococcus lactis - changes in substrate specificity by metal cations, and allosteric behavior of the peptidase (2008), FEBS J., 275, 271-280.
[Liu 2007] Liu, G.; Nakayama, K.; Awata, S.; Tang, S.; Kitaoka, N.; Manabe, M.; Kodama, H. Prolidase isoenzymes in the rat: their organ distribution, developmental change and specific inhibitors (2007), Pediatr. Res., 62, 54-59.
[Mittal 2007] Mittal, S.; Song, X.; Vig, B.S.; Amidon, G.L. Proline prodrug of melphalan targeted to prolidase, a prodrug activating enzyme overexpressed in melanoma (2007), Pharm. Res., 24, 1290-1298.
[Zhang 2009] Zhang, G.; Chen, J.A.; Tanaka, T. Deregulation of allosteric response of Lactococcus lactis prolidase and its effects on enzyme activity (2009), Biochim. Biophys. Acta, 1794, 968-975.
[Colonna 2008b] Colonna, C.; Conti, B.; Perugini, P.; Pavanetto, F.; Modena, T.; Dorati, R.; Iadarola, P.; Genta, I. Site-directed PEGylation as successful approach to improve the enzyme replacement in the case of prolidase (2008), Int. J. Pharm., 358, 230-237.
[Miltyk 2008] Miltyk, W.; Surazynski, A.; Grabowska, J.; Palka, J.A. Prolidase dependent inhibition of collagen biosynthesis in Chinese hamster ovary cells (2008), J. Biochem., 144, 409-414.
[Bielawski 2008] Bielawski, K.; Bielawska, A.; S?odownik, T.; Bo?kun-Skornicka, U.; Muszy?ska, A. Proline-linked nitrosoureas as prolidase-convertible prodrugs in human breast cancer cells (2008), Pharmacol. Rep., 60, 171-182.
[Theriot 2009] Theriot, C.M.; Tove, S.R.; Grunden, A.M. Biotechnological applications of recombinant microbial prolidases (2009), Adv. Appl. Microbiol., 68, 99-132.
[Theriot 2010a] Theriot, C.M.; Tove, S.R.; Grunden, A.M. Characterization of two proline dipeptidases (prolidases) from the hyperthermophilic archaeon Pyrococcus horikoshii (2010), Appl. Microbiol. Biotechnol., 86, 177-188.
[Hu 2009] Hu, K.; Tanaka, T. S1 site residues of Lactococcus lactis prolidase affect substrate specificity and allosteric behaviour (2009), Biochim. Biophys. Acta, 1794, 1715-1724.
[Bitiren 2010] Bitiren, M.; Karakilcik, A.Z.; Zerin, M.; Ozardali, I.; Selek, S.; Nazliguel, Y.; Ozgonul, A.; Musa, D.; Uzunkoy, A. Protective effects of selenium and vitamin e combination on experimental colitis in blood plasma and colon of rats (2010), Biol. Trace Elem. Res., 136, 87-95.
[Chi 2009] Chi, H.; Lu, J.; Liu, G.; Tong, J.; Nakayama, K.; Yamashita, K.; Kitaoka, N.; Kodama, H. Activity of prolidase isoenzymes in the rat brain: subcellular and regional distribution during development (2009), Brain Res., 1303, 8-14.
[Theriot 2011] Theriot, C.M.; Semcer, R.L.; Shah, S.S.; Grunden, A.M. Improving the catalytic activity of hyperthermophilic Pyrococcus horikoshii prolidase for detoxification of organophosphorus nerve agents over a broad range of temperatures (2011), Archaea, 2011, 565127.
[Kumar 2014b] Kumar, A.; Are, V.N.; Ghosh, B.; Agrawal, U.; Jamdar, S.N.; Makde, R.D.; Sharma, S.M. Crystallization and preliminary X-ray diffraction analysis of Xaa-Pro dipeptidase from Xanthomonas campestris (2014), Acta Crystallogr. Sect. F, 70, 1268-1271.
[Are 2017a] Are, V.N.; Kumar, A.; Kumar, S.; Goyal, V.D.; Ghosh, B.; Bhatnagar, D.; Jamdar, S.N.; Makde, R.D. Crystal structure and biochemical investigations reveal novel mode of substrate selectivity and illuminate substrate inhibition and allostericity in a subfamily of Xaa-Pro dipeptidases (2017), Biochim. Biophys. Acta, 1865, 153-164 .